SynGO synapse annotation of Gabrg3
Organism: Mus musculus
Type: Gene Ontology causal activity model
Rationale: Fi.g4: "In RTN of P14 γ20/0 brain, staining for the γ3 subunit revealed prominent punctate IR, indicative of synaptically clustered receptors. Moreover, γ3 subunit staining was colocalized with the α3 subunit (Fig. (Fig.44a), the most abundant α subunit in the RTN (20), and with gephyrin (Fig. (Fig.44b). Thus, in γ20/0 RTN, the endogenous γ3 subunit appears to contribute to postsynaptic GABAA receptors containing the α3 subunit, thereby preventing the loss of GABAA receptor clusters." Notes: - Based on the known transmembrane topology of the protein, the "integral component of ... membrane" term was chosen. - Authors claim localization to the postsynaptic specialization membran, but this data on itself does not show this. I have annotated to the less specific term 'integral component of synaptic membrane (GO:0099699)'.. Experimental description: "Miniature inhibitory postsynaptic currents (mIPSCs) and currents evoked by pulse application of GABA were recorded with the whole-cell patch-clamp method applied to neocortical neurons from γ2+/+, γ20/0, and γ3tg/γ20/0 embryos cultured "

Annotated activities:
1. activity of Gabrg3 [confocal microscopy, immunodetection assay: PMID 10536013]
   occurs in: synaptic membrane (part of GABA-ergic synapse (part of dorsal plus ventral thalamus)) [PMID 10536013]

Gene products: Gabrg3